3,20-Dimethyl-1,2,21,22-tetradehydro-2,3,20,21-tetrahydrobotryococcene (cpd31104) in ModelSEED biochemistry

formula C32H54, charge 0, mass 438.4226; SMILES C=CC(C)(/C=C/[C@H](C)CC/C=C(\C)CCC(C)C(=C)C)CC/C=C(\C)CCC(C)C(=C)C; InChIKey YIERDWVPDSIPLW-AHQGIMJYSA-N

KEGG C20435

Formed in:
- S-Adenosyl-L-methionine + showacene <=> S-Adenosyl-homocysteine + H+ + 3,20-Dimethyl-1,2,21,22-tetradehydro-2,3,20,21-tetrahydrobotryococcene (rxn40073)
- S-Adenosyl-L-methionine + 20-Methyl-21,22-didehydro-20,21-dihydrobotryococcene <=> S-Adenosyl-homocysteine + H+ + 3,20-Dimethyl-1,2,21,22-tetradehydro-2,3,20,21-tetrahydrobotryococcene (rxn40075)
- 2 S-Adenosyl-L-methionine + C30 Botryococcene => 2 S-Adenosyl-homocysteine + 2 H+ + 3,20-Dimethyl-1,2,21,22-tetradehydro-2,3,20,21-tetrahydrobotryococcene (rxn40076)